Organism: Serratia marcescens

Member: Lipoprotein signal peptidase, gene lspA, UniProt O52213, EC 3.4.23.36
  Release of signal peptides from bacterial membrane prolipoproteins. Hydrolyzes -Xaa-Yaa-Zaa-|-(S,diacylglyceryl)Cys-, in which Xaa is hydrophobic (preferably Leu), and Yaa (Ala or Ser) and Zaa (Gly or Ala) have small, neutral side chains.
  Location: Cell inner membrane; Multi-pass membrane protein
  Function: This protein specifically catalyzes the removal of signal peptides from prolipoproteins.
  Evidence for the pathway: by sequence model

Pathway: lipoprotein biosynthesis (signal peptide cleavage) (protein modification) in Serratia marcescens.
